# CLPTM1L
Organism: Homo sapiens
Identifier: Q96KA5
Protein name: Lipid scramblase CLPTM1L

Regulation collected from pathway and interaction resources:
1. MYC (Myc proto-oncogene protein) activates CLPTM1L [SPIKE; PMID 17093053]
2. hsa-miR-494-3p targets the mRNA of CLPTM1L [ncRDeathDB; PMID 25480402]
3. hsa-miR-494-5p targets the mRNA of CLPTM1L [ncRDeathDB; PMID 25480402]
4. Binding partners, no direction known: PIK3C3 [SPIKE; PMID 20562859]

Intercellular roles and location: intracellular, transmembrane
NetPath pathways: Thymic stromal lymphopoietin (TSLP)